A KEGG ortholog group

[Pathways]
* Biofilm formation - Vibrio cholerae (map05111)

[Functional classification]
* Enzymes > 3. Hydrolases > 3.1  Acting on ester bonds > 3.1.4  Phosphoric-diester hydrolases > 3.1.4.52  cyclic-guanylate-specific phosphodiesterase

Name of this ortholog: c-di-GMP phosphodiesterase
KEGG ortholog K07181
Symbol: cdgJ
EC: 3.1.4.52

[Cross-references]
* COG: COG2200 COG3434
* GO: 0071111

[References]
* Liu X et al. Identification and characterization of a phosphodiesterase that inversely regulates motility and biofilm formation in Vibrio cholerae. J Bacteriol 192:4541-52 (2010) doi:10.1128/JB.00209-10
